LY 465608
organism not stated, Comparative Toxicogenomics Database, MeSH C453901

Interactions in context:
- LY 465608 binds to and results in increased activity of PPARA protein (PMID 17255113)
- LY 465608 binds to and results in increased activity of PPARG protein (PMID 17255113)
